LMNA mechanosensing based on a ‘lose it or use it’ mechanism for tension-inhibited turnover that also applies to collagen-I
Mechanosensing by the lamina protects against nuclear rupture, DNA damage, and cell cycle arrest. Sangkyun Cho, et al. Dev Cell. ;49(6):920-935.e5. PMC6581604, F7

(A) Summary sketch.(B) (i) Gene circuit model adapted from Dingal et al. (), with (ii) governing equations. Squares = genes, circles = protein. LMNA and myosin-II protein (l and m) are weak regulators of the Serum Response Factor (SRF) pathway. LMNA upregulates its own transcription (via RARγ). LMNA and collagen-I protein turnover with x and z sensitivity of degradation to myosin tension. Myosin-II protein turnover depends on matrix elasticity E which scales with collagen-I ().

Automatic matches of the figure's words to Homo sapiens gene names (unchecked): MMP2, SRF, LMNA
